Organism: Homo sapiens
Category: Metabolite Pathway / Drug Action

Description
Dexchlorpheniramine maleate is a first generation H1-antihistamine used to treat allergic and vasomotor rhinitis, allergic conjunctivitis, and mild urticaria and angioedema. H1-antihistamines interfere with the agonist action of histamine at the H1 receptor and are administered to attenuate inflammatory process in order to treat conditions such as allergic rhinitis, allergic conjunctivitis, and urticaria. H1-antihistamines act on H1 receptors in T-cells to inhibit the immune response, in blood vessels to constrict dilated blood vessels, and in smooth muscles of lungs and intestines to relax those muscles. H1-antihistamines interfere with the agonist action of histamine at the H1 receptor and are administered to attenuate inflammatory process in order to treat conditions such as allergic rhinitis, allergic conjunctivitis, and urticaria. H1-antihistamines act on H1 receptors in T-cells to inhibit the immune response, in blood vessels to constrict dilated blood vessels, and in smooth muscles of lungs and intestines to relax those muscles. Allergies causes blood vessel dilation which causes swelling (edema) and fluid leakage. Dexchlorpheniramine maleate also inhibits the H1 histamine receptor on bronchiole smooth muscle myocytes. This normally activates the Gq signalling cascade which activates phospholipase C which catalyzes the production of Inositol 1,4,5-trisphosphate (IP3) and Diacylglycerol (DAG). Because of the inhibition, IP3 doesn't activate the release of calcium from the sarcoplasmic reticulum, and DAG doesn't activate the release of calcium into the cytosol of the endothelial cell. This causes a low concentration of calcium in the cytosol, and it, therefore, cannot bind to calmodulin.Calcium bound calmodulin is required for the activation of myosin light chain kinase. This prevents the phosphorylation of myosin light chain 3, causing an accumulation of myosin light chain 3. This causes muscle relaxation, opening up the bronchioles in the lungs, making breathing easier.

Proteins
Protein kinase C alpha type (PRKCA, P17252); Myosin light chain kinase, smooth muscle (MYLK, Q15746); Histamine H1 receptor (HRH1, P35367); Voltage-dependent P/Q-type calcium channel subunit alpha-1A (CACNA1A, O00555); Voltage-dependent L-type calcium channel subunit beta-1 (CACNB1, Q02641); Voltage-dependent calcium channel subunit alpha-2/delta-2 (CACNA2D2, Q9NY47); Inositol 1,4,5-trisphosphate receptor type 1 (ITPR1, Q14643); Myosin light chain 3 (MYL3, P08590); Calmodulin-1 (CALM1, P0DP23); Phospholipase; Calmodulin; Kinase

Genes in the diagram
GNAQ, PLCB1, PPP1CB

Compounds and other labels in the diagram
Calcium; Dexchlorpheniramine; diacylglycerol; Histamine; Inhibition; Inositol 1,4,5-trisphosphate; Magnesium; Manganese; Phosphatidylinositol 4,5-bisphosphate; Protein

References
PMID 29126136, PMID 17139284, PMID 17016423, PMID 6387510, PMID 6385987, PMID 7925473, PMID 12508121, PMID 3417683, PMID 3357795, PMID 2789520, PMID 11118617, PMID 10760467, PMID 9628581, PMID 10198165

Pathway: Dexchlorpheniramine maleate H1 Antihistamine Smooth Muscle Relaxation Action Pathway (SMP0174954)